Caption: Alzheimer's disease signaling cascade. General signaling pathway underlying neuronal degeneration in Alzheimer's disease. Notably, adrenergic remodeling can influence pathologic activation of the α2AAR, which, coupled with the pro‐inflammatory loss of β‐AR integrity, may partially explain the accumulation of neurofibrillary tangles.
Paper: Alzheimer's disease: An evolving understanding of noradrenergic involvement and the promising future of electroceutical therapies. Cody Slater, et al. Clin Transl Med. 2021 Apr;11(4):e397. PMC8087948, F3
Pathway figure: Alzheimer's disease: An evolving understanding of noradrenergic involvement and the promising future of electroceutical therapies
